RPE65: pathway-derived functional interactions
Reactome functional interaction network. Organism: Homo sapiens.

RPE65 is acted on by [activation] MYO7A.
RPE65 is acted on by [expression control] NFIC, RARA, RARB, RARG.